Organism: Homo sapiens
Assembly: Homopentamer

Components:
CHRNA9 processed chain (Neuronal acetylcholine receptor subunit alpha-9, UniProt Q9UGM1-PRO_0000000371), 5 copies

Ligands: acetylcholine (CHEBI:15355)
Rhea reactions: RHEA:29827, RHEA:29671, RHEA:29463, RHEA:34963
PDB structures: 4d01, 4uxu, 4uy2
Evidence: biological system reconstruction evidence based on inference from background scientific knowledge used in manual assertion (ECO:0005547)
References: PMID 19126755, PMID 10353988, PMID 19481063, PMID 25460185, PMID 11752216, PMID 25282151

Complex: Neuronal nicotinic acetylcholine receptor complex, alpha9
Complex Portal accession: CPX-226
Also called: neuronal nicotinic acetylcholine-gated receptor-channel complex; neuronal nicotinic acetylcholine-gated ion channel complex; neuronal nicotinic cholinergic receptor complex, alpha9; neuronal acetylcholine receptor; alpha9; ionotropic acetylcholine receptor complex; neuronal nicotinic acetylcholine-gated receptor complex; neuronal nicotinic acetylcholine-gated cation channel complex

A ligand-gated ion channel receptor complex that is sensitive to endogenous achetylcholine and exogenous antagonists like alpha-bungarotoxin. Contrary to classic nicotinic acetylcholine receptors nicotine blocks acetylcholine-evoked currents in alpha9 receptors giving these receptors a pharmacological profile unknown for any other nicotinic or muscarinic cholinergic receptor subtype. Ligand binding causes a conformational change of the receptor resulting in the formation of a pore that is permeable to Na+ and/or Ca2+ (inward) and K+ (outward) thereby depolarising the neuron. Upregulated by pro-inflammatory cytokines, like TNF-alpha. Mediates fast, short-lived synaptic transmission of neurotransmitters and is less active than the alpha9-alpha10 heteropentamer (CPX-2171). Mainly found in peripheral nervous system and non-neuronal cells, esp. in the auditory system (mechanosensory hair, inner-ear tissue, the cochlea) but also in tonsils, immortalized B-cells, cultured T-cells and PBMCs, keratinocytes and in the pituitary gland. In the auditory system assembles, possibly with the alpha10 subunit, to form the receptor that mediates synaptic transmission between efferent olivocochlear cholinergic fibers which descend from the brainstem and hair cells of the cochlea.

Properties: Homopentamer. The alpha subunit always supplies the ‘plus’-side of the ligand binding interface and determines ligand affinity whilst any subunit can supply the ‘minus’-binding side which determines ligand selectivity. At least two ligand binding sides are present. Each subunit has four transmembrane domains and the transmembrane domains 2 line the channel influencing channel conductance and ion selectivity. Signal sequences guide cotranslational assembly in the ER membrane. Palmitoylation of cysteine residues during assembly influence cell-specific expression on the plasma membrane. N-linked, NH2-terminal glycosylation is required for insertion into the plasma membrane. Phosphorylation of the cytoplasmic loop regulates assembly, expression and function. MW ~290 kD for pentamer.

Gene Ontology: response to auditory stimulus (GO:0010996); regulation of nitric oxide metabolic process (GO:0080164); membrane depolarization (GO:0051899); nicotinic acetylcholine-gated receptor-channel complex (GO:0005892); acetylcholine-gated cation channel activity (GO:0022848); acetylcholine binding (GO:0042166)